RBD2 (SGD:S000006167)
GO-CAM causal activity model. Organism: Saccharomyces cerevisiae S288C.

Annotated activities:
- RBD2 has serine-type endopeptidase activity; part of membrane protein proteolysis [PMID 41530178]
Other statements:
- RBD2 (located in Golgi apparatus) [PMID 14562095]
- RBD2 (located in nuclear periphery) [PMID 25817432]